References for The Avian Encephalomyelitis Virus protein 3A (AEV-3A) Family (TC 1.A.122)
============================================================

Liu, J., T. Wei, and J. Kwang. (2004). Membrane-association properties of avian encephalomyelitis virus protein 3A. Virology 321: 297-306.